A compound

[Properties]
  Formula: C22H22O10
  Exact mass: 446.1213
  Mol weight: 446.40

[Classification]
  Lipids > PK  Polyketides > PK13 Aromatic polyketides > PK1304 Anthracenes and phenanthrenes
  Phytochemical compounds > Polyketides > Anthraquinones > Anthraquinone type
  Glycosides > O-glycosides > Anthraquinone glycosides

This compound is Obtusifolin 2-glucoside.
KEGG compound C10381

[Cross-references]
  CAS: 120163-18-0
  PubChem: 12567
  ChEBI: 7716
  KNApSAcK: C00002848
  J-GLOBAL: J2.718.868K
